Text mining of the figure suggests these Homo sapiens genes: PTEN, IRS1, IRS2, OGT, AGRP, HMOX1, AGT

Caption: The role of kinases in the insulin signaling cascades and its interaction with nutrients in control of FOXO1-mediated physiological function. AA—amino acids; FFA—free fatty acids; HGP—hepatic glucose production; Agt—angiotensinogen; Hmox-1—heme oxygenase-1; G6pc—glucose-6-phosphatase catalytic subunit; Agrp—agouti-related peptide; pY—tyrosine phosphorylation; pS/T—serine/threonine phosphorylation; OGT—O-GlcNAc transferase; HBP—hexosamine biosynthetic pathway; PIP2—phosphatidylinositol-4,5-biphosphate; PIP3—phosphatidylinositol-3,4,5-triphosphate; PTP1B—protein tyrosine phosphatase; PTEN—phosphatase and tensin homolog; PDK—phosphoinositide-dependent protein kinase; PI3K—phosphatidylinositide 3-kinase; PIKKs—PI3K-related kinase family; IR—insulin receptor.
Paper: Etiology of Metabolic Syndrome and Dietary Intervention. Hang Xu, et al. Int J Mol Sci. 2019 Jan;20(1):128. PMC6337367, Figure 1
Pathway figure: Kinases in the insulin signaling cascades and its interaction with nutrients in control of FOXO1-mediated physiological function
